MPIG6B (Homo sapiens): relations recorded in Comparative Toxicogenomics Database
Pathway Commons computed the links between genes from records about chemicals. Many just mean that two genes share a chemical or a treatment in the cited papers.

MPIG6B has its expression controlled by INS [PMID 28628672].
MPIG6B is affected by 3-isobutyl-1-methyl-7H-xanthine [PMID 28628672]; Licochalcone B [PMID 33647349]; aristolochic acid A [PMID 33212167]; benzo[a]pyrene [PMID 27901495]; bisphenol F [PMID 28628672]; cisplatin [PMID 27392435]; dexamethasone [PMID 28628672]; indometacin [PMID 28628672]; silicon dioxide [PMID 23806026, 25895662]; triclosan [PMID 34523531].